ZDB-PUB-180622-31 s1pr1 and cardiovascular development
GO-CAM causal activity model. Organism: Danio rerio.
Gene products: dre-mir-19a, s1pr1, tbx5a

Activities in causal order:
1. sequence-specific mRNA binding, enabled by dre-mir-19a [PMID 29922649]
   input: s1pr1 [PMID 29922649]
   part of: miRNA-mediated post-transcriptional gene silencing (input s1pr1) [PMID 29922649]
   directly negatively regulates (-) step 2 (s1pr1 activity) [PMID 29922649]

2. activity of s1pr1 [PMID 29922649]
   is causally upstream of or within heart development [PMID 29922649]

3. activity of tbx5a [PMID 29922649]
   is causally upstream of or within heart development [PMID 29922649]
Other statements:
- heart development
- molecular_function
- tbx5a